Relations of Saccharomyces cerevisiae 3-cyano-L-alanine in KEGG, through Pathway Commons
Pathway Commons derived these pairs by rule from the database's reactions. Any PMIDs belong to those reactions, and may not test the pair.

3-cyano-L-alanine is used to produce gamma-glutamyl-beta-cyanoalanine.
3-cyano-L-alanine reacts with L-glutamic acid.